Wip1 inhibits neutrophil extracellular traps to promote abscess formation in mice by directly dephosphorylating Coronin-1a.
Source: Biofactoid, through Pathway Commons. Organism: Homo sapiens.
These relations were computed from reaction records, so a cited paper may support only one of the underlying steps.

Relations between its molecules:
- CORO1A controls production of calcium(2+).

Genes (1): CORO1A
Small molecules (1): calcium(2+)